A drug

## Properties
- Formula: C18H26N2O5
- Exact mass: 350.1842
- Mol weight: 350.41

## Efficacy
- Diagnostic aid (carrier agent)

Name of this drug: Disofenin (USAN/INN)
KEGG drug D03873

## Comment
- Methyliminodiacetic acid derivative

## Cross-references
- CAS: 65717-97-7
- PubChem: 17397957
- LigandBox: D03873
- NIKKAJI: J19.829C
